calpeptin
Rattus norvegicus, Comparative Toxicogenomics Database, MeSH C071482

Interactions in context:
- calpeptin inhibits the reaction [Acrylamide results in increased expression of CAPN1 protein] (PMID 30096436)
- calpeptin inhibits the reaction [Acrylamide results in increased expression of CAPN2 protein] (PMID 29524570, 30096436)
- calpeptin inhibits the reaction [Paraquat results in increased cleavage of CASP3 protein] (PMID 25947082)
- calpeptin inhibits the reaction [Propofol results in increased cleavage of CASP3 protein] (PMID 36640868)
- calpeptin inhibits the reaction [Acrylamide results in increased expression of CDK5 protein] (PMID 30096436)
- calpeptin inhibits the reaction [Acrylamide results in decreased expression of MAP2 protein] (PMID 29524570)
- calpeptin inhibits the reaction [Acrylamide results in increased expression of MAP2 protein] (PMID 30096436)
- calpeptin inhibits the reaction [Acrylamide results in increased expression of MAPT protein] (PMID 30096436)
- calpeptin inhibits the reaction [Excitatory Amino Acid Agonists results in decreased expression of MFN2 protein] (PMID 25416777)
- calpeptin inhibits the reaction [Calcium results in increased degradation of NEFL protein] (PMID 11071371)
- calpeptin inhibits the reaction [Paraquat results in increased cleavage of PARP1 protein] (PMID 25947082)
- calpeptin inhibits the reaction [Acrylamide results in increased expression of TUBB protein] (PMID 30096436)
- calpeptin inhibits the reaction [Acrylamide results in increased expression of TUBB5 protein] (PMID 29524570)

Effects on cell and tissue processes:
- calpeptin inhibits the reaction [Acrylamide affects adult walking behavior] (PMID 30096436)
- calpeptin inhibits the reaction [Propofol results in increased apoptotic process], in Cerebral Cortex (PMID 36640868)
- calpeptin inhibits the reaction [Excitatory Amino Acid Agonists results in increased calcium-dependent cysteine-type endopeptidase activity], in Spinal Cord, Motor Neurons, Cells, Cultured (PMID 25416777)
- calpeptin inhibits the reaction [[Excitatory Amino Acid Agonists results in increased calcium-dependent cysteine-type endopeptidase activity] which results in increased positive regulation of proteolysis involved in protein catabolic process], in Spinal Cord, Motor Neurons, Cells, Cultured (PMID 25416777)
- calpeptin inhibits the reaction [[Propofol results in increased calcium-dependent cysteine-type endopeptidase activity] which results in increased degradation of SPTAN1 protein], in Cerebral Cortex (PMID 36640868)
- calpeptin results in decreased calcium-dependent cysteine-type endopeptidase activity, in Spinal Cord, Motor Neurons, Cells, Cultured (PMID 25416777)
- [calpeptin results in decreased calcium-dependent cysteine-type endopeptidase activity] which results in decreased positive regulation of proteolysis involved in protein catabolic process, in Spinal Cord, Motor Neurons, Cells, Cultured (PMID 25416777)
- [calpeptin results in decreased calcium-dependent cysteine-type endopeptidase activity] which results in increased negative regulation of proteolysis involved in protein catabolic process, in Spinal Cord, Motor Neurons, Cells, Cultured (PMID 25416777)
- calpeptin inhibits the reaction [Excitatory Amino Acid Agonists results in increased mitochondrion disassembly], in Spinal Cord, Motor Neurons, Cells, Cultured (PMID 25416777)
- calpeptin inhibits the reaction [Excitatory Amino Acid Agonists results in increased negative regulation of ATP biosynthetic process], in Spinal Cord, Motor Neurons, Cells, Cultured (PMID 25416777)
- calpeptin inhibits the reaction [Acrylamide affects neuromuscular process controlling balance] (PMID 30096436)
- calpeptin inhibits the reaction [Paraquat results in increased positive regulation of apoptotic process], in PC12 Cells (PMID 25947082)
- calpeptin inhibits the reaction [Excitatory Amino Acid Agonists results in decreased positive regulation of mitochondrial membrane potential], in Spinal Cord, Motor Neurons, Cells, Cultured (PMID 25416777)
- calpeptin inhibits the reaction [Excitatory Amino Acid Agonists results in increased positive regulation of neuron death], in Spinal Cord, Motor Neurons, Cells, Cultured (PMID 25416777)
- calpeptin inhibits the reaction [Excitatory Amino Acid Agonists results in increased positive regulation of reactive oxygen species biosynthetic process], in Spinal Cord, Motor Neurons, Cells, Cultured (PMID 25416777)
